Causal activity model. Organism: Danio rerio.

1. activity of mapk3 [genetic interaction, mutant phenotype: PMID 31553903]
   is causally upstream of or within cranial skeletal system development [genetic interaction, mutant phenotype: PMID 31553903]

2. activity of taok2b [mutant phenotype: PMID 31553903]
   is causally upstream of or within cranial skeletal system development [mutant phenotype: PMID 31553903]

3. activity of taok2a [mutant phenotype: PMID 31553903]
   is causally upstream of or within cranial skeletal system development [mutant phenotype: PMID 31553903]

4. activity of sez6l2 [mutant phenotype: PMID 31553903]
   is causally upstream of or within cranial skeletal system development [mutant phenotype: PMID 31553903]

5. activity of kctd13 [genetic interaction: PMID 31553903]
   is causally upstream of or within cranial skeletal system development [genetic interaction: PMID 31553903]

6. activity of mvp [genetic interaction: PMID 31553903]
   is causally upstream of or within cranial skeletal system development [genetic interaction: PMID 31553903]

Gene products: kctd13, mapk3, mvp, sez6l2, taok2a, taok2b

Model: cranial skeletal system development enabled by mapk3 (D. rerio)